Relations of Homo sapiens TDRD5 in Comparative Toxicogenomics Database, through Pathway Commons
Pathway Commons computed the links between genes from records about chemicals. Many just mean that two genes share a chemical or a treatment in the cited papers.

TDRD5 has its expression controlled by NOG [PMID 27188386].
TDRD5 is affected by 17beta-estradiol [PMID 31614463]; 5-aza-2'-deoxycytidine [PMID 23300844]; benzo[a]pyrene [PMID 27901495]; bisphenol A [PMID 25181051, 31601247, 31715268, 32156529]; cisplatin [PMID 23300844]; dorsomorphin [PMID 27188386]; fonofos [PMID 22847954]; parathion [PMID 22847954]; terbufos [PMID 22847954]; valproic acid [PMID 23179753, 24383497, 25979313, 26272509, 27188386, 29154799].